A KEGG ortholog group

Functional classification
* KEGG Orthology (KO) > Brite Hierarchies > Protein families: metabolism > Glycosyltransferases
* Enzymes > 2. Transferases > 2.4  Glycosyltransferases > 2.4.1  Hexosyltransferases > 2.4.1.393  this ortholog
* Glycosyltransferases > Polysaccharide > Bacterial polysaccharide (excluding LPS)

This ortholog is MMP alpha-(1->4)-mannosyltransferase.
KEGG ortholog K26815
Symbol: manT
EC: 2.4.1.393

Cross-references
* COG: COG0438
* CAZy: GT4

References
* Maranha A et al. Self-recycling and partially conservative replication of mycobacterial methylmannose polysaccharides. Commun Biol 6:108 (2023) PMID:36707645
